Organism: Homo sapiens
Source: Surfaceome, functional category of intercellular communication
Parent category: transporter

Members (4):
- SCN1B, SCN2B, SCN3B, SCN4B

Category: sodiumchannelbeta